Obidoxime Chloride
Caenorhabditis elegans, Comparative Toxicogenomics Database, MeSH D009768

Interactions in context:
- Obidoxime Chloride inhibits the reaction [ethylparaoxon results in decreased activity of ACHE protein] (PMID 33176172)
- Obidoxime Chloride inhibits the reaction [methylparaoxon results in decreased activity of ACHE protein] (PMID 33176172)

Effects on cell and tissue processes:
- Obidoxime Chloride inhibits the reaction [ethylparaoxon results in decreased pharyngeal pumping], in Pharynx (PMID 33176172)
